DARS2
Type: protein
Organism: Homo sapiens
Identifier: Q6PI48
Protein name: Aspartate--tRNA ligase, mitochondrial

Curated causal relations that act on it:
ATF4 (Cyclic AMP-dependent transcription factor ATF-4) increases the expression of DARS2 by transcriptional regulation.
  Evidence (PMID 33384352; Homo sapiens): QRICH1 promotes the expression of translation-related genes. our combined ChIP-seq and RNA-seq analyses identified that QRICH1 and ATF4 were enriched at the promoters of these specific tRNA synthetases, and that ER stress positively regulated their transcription (Fig. 4I). Together, these findings suggest that QRICH1 and ATF4 modulate tRNA metabolic processes to promote secreted protein synthesis during ER stress.